doublecortin-like kinase 1/2
KEGG ortholog K08805
Symbol: DCLK1_2
EC: 2.7.11.1

[Functional classification]
KEGG Orthology (KO) > Brite Hierarchies > Protein families: metabolism > Protein kinases
Enzymes > 2. Transferases > 2.7  Transferring phosphorus-containing groups > 2.7.11  Protein-serine/threonine kinases > 2.7.11.1  non-specific serine/threonine protein kinase
Protein kinases > Serine/threonine kinases: CAMK group > DCAMKL family

[Genes in model organisms]
Homo sapiens (human): DCLK2, DCLK1
Mus musculus (house mouse): Dclk1, Dclk2
Drosophila melanogaster (fruit fly): CG17528
Caenorhabditis elegans (nematode): zyg-8
Rattus norvegicus (rat): Dclk2, Dclk1
Danio rerio (zebrafish): dclk2b, dclk1a, dclk2a

[References]
Ohmae S et al. Molecular identification and characterization of a family of kinases with homology to Ca2+/calmodulin-dependent protein kinases I/IV. J Biol Chem 281:20427-39 (2006) doi:10.1074/jbc.M513212200
